Phytol
Danio rerio, Comparative Toxicogenomics Database, MeSH D010836

Effects on cell and tissue processes:
- [azo rubin S affects terpene metabolic process] which results in increased abundance of Phytol, in Embryo, Nonmammalian (PMID 35146542)
